Reaction: Galactosyl glucosyl ceramide (MNXM162474) [side 1] = Galactosyl glucosyl ceramide (MNXM162474) [side 2]
Mass and charge balanced. Transport between compartments.

The same reaction in each source database:
- BiGG: Galactosyl glucosyl ceramide [Golgi] = Galactosyl glucosyl ceramide [cytosol]
- BiGG: Galactosyl glucosyl ceramide [lysosome] = Galactosyl glucosyl ceramide [cytosol]

Names: Galgluside hs intracellular transport

Source identifiers: BiGG GALGLUSIDEtg_cho, BiGG GALGLUSIDEtl_cho
MetaNetX MNXR99975
